N-acetylmuramate degradation in Colwellia psychrerythraea (strain 34H / ATCC BAA-681) (Vibrio psychroerythus)

Class: Amino-sugar metabolism

Member: N-acetylmuramic acid 6-phosphate etherase, gene murQ (CPS_2881), UniProt Q480D3, EC 4.2.1.126
  N-acetyl-D-muramate 6-phosphate + H2O = N-acetyl-D-glucosamine 6-phosphate + (R)-lactate [RHEA:26410]
  Evidence for the pathway: by sequence model
